MNXR111043: R07386

Reaction: H(+) (MNXM1) + O-1-Alk-1-enyl-2-acyl-sn-glycero-3-phosphoethanolamine (MNXM728258) + choline (MNXM90) = ethanolamine (MNXM218) + Plasmenylcholine (MNXM730344)
Mass and charge balanced.
EC numbers: 2.6.-.-

The same reaction in each source database:
- KEGG R07386: O-1-Alk-1-enyl-2-acyl-sn-glycero-3-phosphoethanolamine + Choline <=> Plasmenylcholine + Ethanolamine
- ModelSEED rxn07263 (R07386): Choline + Plasmenylethanolamine = Aminoethanol + Plasmenylcholine
